Selenocysteinyl-tRNA(Sec) biosynthesis in Xanthomonas citri pv. citri (strain 306)

Class: Aminoacyl-tRNA biosynthesis

Sub-pathway: L-seryl-tRNA(Sec) from L-serine and tRNA(Sec)
Step 1 of 1: Serine--tRNA ligase, gene serS (XAC1653), UniProt Q8PLY2, EC 6.1.1.11
  tRNA(Ser) + L-serine + ATP = L-seryl-tRNA(Ser) + AMP + diphosphate + H(+) [RHEA:12292]
  tRNA(Sec) + L-serine + ATP = L-seryl-tRNA(Sec) + AMP + diphosphate + H(+) [RHEA:42580]
  Location: Cytoplasm
  Evidence for the pathway: by sequence model
